Sphk2 (MGI:MGI:1861380)
Organism: Mus musculus
Type: Gene Ontology causal activity model

Annotated activities:
- Sphk2 acts causally upstream of or within positive regulation of cell population proliferation [genetic interaction: PMID 16314531]
- Sphk2 acts causally upstream of or within blood vessel development (occurs in cardiovascular system) [genetic interaction: PMID 16314531]
- Sphk2 acts causally upstream of or within brain development (results in development of brain) [genetic interaction: PMID 16314531]
- Sphk2 acts causally upstream of or within sphingosine metabolic process (occurs in metanephros) [mutant phenotype: PMID 16093248]
- Sphk2 has sphingosine kinase activity [direct assay: PMID 10751414]
- Sphk2 has sphingosine kinase activity; occurs in metanephros [mutant phenotype: PMID 16093248]